MNXR179563: RXN1A0-6303

Reaction: CPD1A0-6100 + NADPH = CPD1A0-6102 + NADP(+)
Not balanced or not checked.
Compounds:
- CPD1A0-6100 (MNXM507080; seedM:cpd28826)
- NADPH (MNXM738702; chebi:57783), C21H26N7O17P3, charge -4, SMILES NC(=O)C1=CN([C@@H]2O[C@H](COP(=O)([O-])OP(=O)([O-])OC[C@H]3O[C@@H](N4C=NC5=C4N=CN=C5N)[C@H](OP(=O)([O-])[O-])[C@@H]3O)[C@@H](O)[C@H]2O)C=CC1
- CPD1A0-6102 (MNXM507081; seedM:cpd28827)
- NADP(+) (MNXM5; chebi:58349), C21H25N7O17P3, charge -3, SMILES NC(=O)C1=CC=C[N+]([C@@H]2O[C@H](COP(=O)([O-])OP(=O)([O-])OC[C@H]3O[C@@H](N4C=NC5=C4N=CN=C5N)[C@H](OP(=O)([O-])[O-])[C@@H]3O)[C@@H](O)[C@H]2O)=C1

The same reaction in each source database:
- ModelSEED rxn30996 (RXN1A0-6303; reac_1172): NADPH + CPD1A0-6100 = NADP + H+ + CPD1A0-6102
